3-methylcytidine
Mus musculus, Comparative Toxicogenomics Database, MeSH C043208

Effects on cell and tissue processes:
- [METTL8 results in increased mRNA methylation] which results in increased abundance of 3-methylcytidine, in Liver (PMID 28655767)
- [METTL2 results in increased tRNA methylation] which results in increased abundance of 3-methylcytidine, in Brain (PMID 28655767)
- [METTL2 results in increased tRNA methylation] which results in increased abundance of 3-methylcytidine, in Liver (PMID 28655767)
- [METTL6 results in increased tRNA methylation] which results in increased abundance of 3-methylcytidine, in Brain (PMID 28655767)
- [METTL6 results in increased tRNA methylation] which results in increased abundance of 3-methylcytidine, in Liver (PMID 28655767)
